MNXR119878: enoyl-CoA hydratase

Reaction: (S)-3-hydroxy-(6Z,9Z,12Z,15Z,18Z,21Z)-tetracosahexaenoyl-CoA (MNXM162515) = (2E,6Z,9Z,12Z,15Z,18Z,21Z)-tetracosaheptaenoyl-CoA (MNXM739454) + H2O (WATER)
Mass and charge balanced.
Compounds:
- (S)-3-hydroxy-(6Z,9Z,12Z,15Z,18Z,21Z)-tetracosahexaenoyl-CoA (MNXM162515; chebi:76356), C45H66N7O18P3S, charge -4, SMILES CC/C=C\C/C=C\C/C=C\C/C=C\C/C=C\C/C=C\CC[C@H](O)CC(=O)SCCNC(=O)CCNC(=O)[C@H](O)C(C)(C)COP(=O)([O-])OP(=O)([O-])OC[C@H]1O[C@@H](N2C=NC3=C2N=CN=C3N)[C@H](O)[C@@H]1OP(=O)([O-])[O-]
- (2E,6Z,9Z,12Z,15Z,18Z,21Z)-tetracosaheptaenoyl-CoA (MNXM739454; chebi:76360), C45H64N7O17P3S, charge -4, SMILES CC/C=C\C/C=C\C/C=C\C/C=C\C/C=C\C/C=C\CC/C=C/C(=O)SCCNC(=O)CCNC(=O)[C@H](O)C(C)(C)COP(=O)([O-])OP(=O)([O-])OC[C@H]1O[C@@H](N2C=NC3=C2N=CN=C3N)[C@H](O)[C@@H]1OP(=O)([O-])[O-]
- H2O (WATER; mnx:WATER), H2O, charge 0, SMILES [H]O[H]
EC numbers: 4.2.1.17 (enoyl-CoA hydratase)

The same reaction in each source database:
- MetaCyc RXN-16135: (3S,6Z,9Z,12Z,15Z,18Z,21Z)-3-hydroxytetracosahexaenoyl-CoA <=> (2E,6Z,9Z,12Z,15Z,18Z,21Z)-tetracosaheptaenoyl-CoA + H2O
- Rhea 39123: (2E,6Z,9Z,12Z,15Z,18Z,21Z)-tetracosaheptaenoyl-CoA + H2O = (S)-3-hydroxy-(6Z,9Z,12Z,15Z,18Z,21Z)-tetracosahexaenoyl-CoA
- ModelSEED rxn44242: (3S,6Z,9Z,12Z,15Z,18Z,21Z)-3-hydroxytetracosa-6,9,12,15,18,21-hexaenoyl-CoA = H2O + (2E,6Z,9Z,12Z,15Z,18Z,21Z)-Tetracosahepta-2,6,9,12,15,18,21-enoyl- CoA
- VMH RE3140X: Water + trans-2-all-cis-6,9,12,15,18,21-tetracosaheptaenoyl-CoA => (3S)-hydroxy-tetracosa-6,9,12,15,18,21-all-cis-hexaenoyl-CoA
